histamine N-methyltransferase
Rhea reaction RHEA:19301

Enzyme classification: EC 2.1.1.8, histamine N-methyltransferase
Equation: histamine + S-adenosyl-L-methionine = N(tele)-methylhistamine + S-adenosyl-L-homocysteine + H(+)
Left side:
- histamine [histaminium]: CHEBI:58432; formula C5H10N3, charge 1; SMILES [NH3+]CCc1c[nH]cn1
- S-adenosyl-L-methionine [S-adenosyl-L-methionine zwitterion]: CHEBI:59789; formula C15H23N6O5S, charge 1; SMILES C[S+](CC[C@H]([NH3+])C(=O)[O-])C[C@H]1O[C@@H](n2cnc3c(N)ncnc32)[C@H](O)[C@@H]1O
Right side:
- N(tele)-methylhistamine [Nτ-methylhistaminium]: CHEBI:58600; formula C6H12N3, charge 1; SMILES Cn1cnc(CC[NH3+])c1
- S-adenosyl-L-homocysteine [S-adenosyl-L-homocysteine zwitterion]: CHEBI:57856; formula C14H20N6O5S, charge 0; SMILES Nc1ncnc2c1ncn2[C@@H]1O[C@H](CSCC[C@H]([NH3+])C(=O)[O-])[C@@H](O)[C@H]1O
- H(+) [hydron]: CHEBI:15378; formula H, charge 1; SMILES [H+]
Reaction SMILES (left to right): [NH3+]CCC1=CNC=N1.C[S+](CC[C@H]([NH3+])C(=O)[O-])C[C@H]1O[C@@H](N2C=NC3=C2N=CN=C3N)[C@H](O)[C@@H]1O>>CN1C=NC(CC[NH3+])=C1.NC1=NC=NC2=C1N=CN2[C@@H]1O[C@H](CSCC[C@H]([NH3+])C(=O)[O-])[C@@H](O)[C@H]1O.[H+]
Status: approved, chemically balanced.
Gene Ontology function: GO:0046539 histamine N-methyltransferase activity
Cross-references: MetaCyc HISTAMINE-N-METHYLTRANSFERASE-RXN; Reactome R-HSA-175993.3; KEGG R02155

Enzymes curated in Swiss-Prot (11 proteins, 10 organisms):
- Homo sapiens (Human): HNMT, Histamine N-methyltransferase (P50135; experimental; PMID:26206890)
- Mus musculus (Mouse): Hnmt, Histamine N-methyltransferase (Q91VF2; experimental; PMID:11475331)
- Rattus norvegicus (Rat): Hnmt, Histamine N-methyltransferase (Q01984; experimental; PMID:1639806)
- Bos taurus (Bovine): HNMT, Histamine N-methyltransferase (Q58DV7; by similarity)
- Cavia porcellus (Guinea pig): HNMT, Histamine N-methyltransferase (Q9EST2; by similarity)
- Danio rerio (Zebrafish) (Brachydanio rerio): hnmt, Histamine N-methyltransferase (Q6DC37; by similarity)
- Pongo abelii (Sumatran orangutan) (Pongo pygmaeus abelii): HNMT, Histamine N-methyltransferase (Q5R7C3; by similarity)
- Tetraodon nigroviridis (Spotted green pufferfish) (Chelonodon nigroviridis): hnmt, Histamine N-methyltransferase (Q4SBY6; by similarity)
- Xenopus laevis (African clawed frog): hnmt-a, Histamine N-methyltransferase A (Q5U4V2; by similarity); hnmt-b, Histamine N-methyltransferase B (Q7SYS9; by similarity)
- Xenopus tropicalis (Western clawed frog) (Silurana tropicalis): hnmt, Histamine N-methyltransferase (Q0V9P1; by similarity)

Literature: PMID:3707517, PMID:7188427
